MXR1 (SGD:S000000844)
Organism: Saccharomyces cerevisiae S288C
Type: Gene Ontology causal activity model

Annotated activities:
- MXR1 acts in cellular response to oxidative stress [mutant phenotype: PMID 9275166]
- MXR1 has peptide-methionine (S)-S-oxide reductase activity [direct assay: PMID 9275166]
Other statements:
- MXR1 (located in cytoplasm) [high throughput direct assay: PMID 14562095]
- MXR1 (located in nucleus) [high throughput direct assay: PMID 14562095]
- peptide-methionine (S)-S-oxide reductase activity